Organism: Homo sapiens
Source: miRTarBase
Content: experimentally tested microRNA to target interactions; genes are those of the organism named

Weak evidence from HITS-CLIP, PMID 19536157 (5):
KBTBD11, CBLL1, ASB11, PAFAH2, TMEM151B

Weak evidence from HITS-CLIP, PMID 23313552 (6):
BAMBI, BRWD1, HNRNPA1, HNRNPA1L2, RPL35, SLC2A1

Weak evidence from HITS-CLIP, PMID 23824327 (10):
CCR5, CYP24A1, DICER1, FAM163A, ING5, LRIF1, MOB3C, NFAM1, PCDHA4, STRN

Weak evidence from HITS-CLIP, PMID 27418678 (2):
- PSMB5 (proteasome 20S subunit beta 5)
- SET (SET nuclear proto-oncogene)

Weak evidence from PAR-CLIP, PMID 20371350 (4):
- TTLL5 (tubulin tyrosine ligase like 5)
- CELF1 (CUGBP Elav-like family member 1)
- LMNB1 (lamin B1)
- GPR137B (G protein-coupled receptor 137B)

Weak evidence from PAR-CLIP, PMID 21572407 (5):
CLIP4, DNAJC28, GDE1, MYLIP, WDR82P1

Weak evidence from PAR-CLIP, PMID 22012620 (1):
AP4S1

Weak evidence from PAR-CLIP, PMID 22291592 (1):
GLDN

Weak evidence from PAR-CLIP, PMID 23446348 (2):
- CEBPG (CCAAT enhancer binding protein gamma)
- SLIT1 (slit guidance ligand 1)

Weak evidence from PAR-CLIP, PMID 23592263 (4):
CSRP2, DNAJC8, NUFIP2, SRSF3

Weak evidence from PAR-CLIP, PMID 24398324 (1):
SKIL

Weak evidence from PAR-CLIP, PMID 26701625 (4):
HDAC7 PAPOLG TCF3 VASH1

Weak evidence from PAR-CLIP, PMID 27292025 (3):
CEP57 ERCC1 OPRK1

microRNA: hsa-miR-5008-3p
